Pathway: adenosylcobalamin biosynthesis
Organism: Mycobacterium sp. (strain MCS)

Class: Cofactor biosynthesis

Member: Cobyric acid synthase, gene cobQ (Mmcs_2051), UniProt Q1BAC5
  Function: Catalyzes amidations at positions B, D, E, and G on adenosylcobyrinic A,C-diamide. NH(2) groups are provided by glutamine, and one molecule of ATP is hydrogenolyzed for each amidation.
  Evidence for the pathway: by sequence model

Sub-pathway: adenosylcobalamin from cob(II)yrinate a,c-diamide
Step 7 of 7: Adenosylcobinamide-GDP ribazoletransferase, gene cobS (Mmcs_3306), UniProt Q1B6S1, EC 2.7.8.26
  alpha-ribazole + adenosylcob(III)inamide-GDP = adenosylcob(III)alamin + GMP + H(+) [RHEA:16049]
  alpha-ribazole 5'-phosphate + adenosylcob(III)inamide-GDP = adenosylcob(III)alamin 5'-phosphate + GMP + H(+) [RHEA:23560]
  Cofactors: Mg(2+)
  Location: Cell membrane; Multi-pass membrane protein
  Function: Joins adenosylcobinamide-GDP and alpha-ribazole to generate adenosylcobalamin (Ado-cobalamin). Also synthesizes adenosylcobalamin 5'-phosphate from adenosylcobinamide-GDP and alpha-ribazole 5'-phosphate.
  Evidence for the pathway: by sequence model
